Organism: Streptococcus mutans UA159
Source: RegPrecise 3
Regulator type: RNA regulatory element
Size: 1 genes in 1 operons
Method: comparative genomics reconstruction; positions are relative to the first gene's start codon

Regulated operons:
Operon rplS
  Element: ACGGCTAATCCGCTG... at -56 (score 28.8)
  rplS (SMU.1288): LSU ribosomal protein L19p

Regulon: L19_leader regulon
Biological process: Ribosome biogenesis
Regulator family: RF00556
Regulog: L19_leader - Streptococcaceae
